Target: C6orf62
Organism: Homo sapiens
Identifier: Q9GZU0
Protein name: Uncharacterized protein C6orf62

Regulation collected from pathway and interaction resources:
1. AR (Androgen receptor) regulates transcription of C6orf62 [HTRIdb; PMID 20610535]
2. FOXP3 (Forkhead box protein P3) regulates transcription of C6orf62 [HTRIdb; PMID 20554955]

Intercellular roles and location: intracellular